# Desmosomal cadherins
Organism: Homo sapiens
Source: HGNC, mainclass

Members (7):
1. DSC1, DSC2, DSC3, DSG1, DSG2, DSG3, DSG4